Menaquinone biosynthesis in Rhodopseudomonas palustris (strain ATCC BAA-98 / CGA009)

Class: Quinol/quinone metabolism

Sub-pathway: menaquinol from 1,4-dihydroxy-2-naphthoate
Step 2 of 2: Ubiquinone/menaquinone biosynthesis C-methyltransferase UbiE, gene ubiE (RPA0083), UniProt Q6NDM2, EC 2.1.1.163, 2.1.1.201
  a 2-demethylmenaquinol + S-adenosyl-L-methionine = a menaquinol + S-adenosyl-L-homocysteine + H(+) [RHEA:42640]
  a 2-methoxy-6-(all-trans-polyprenyl)benzene-1,4-diol + S-adenosyl-L-methionine = a 5-methoxy-2-methyl-3-(all-trans-polyprenyl)benzene-1,4-diol + S-adenosyl-L-homocysteine + H(+) [RHEA:28286]
  Function: Methyltransferase required for the conversion of demethylmenaquinol (DMKH2) to menaquinol (MKH2) and the conversion of 2-polyprenyl-6-methoxy-1,4-benzoquinol (DDMQH2) to 2-polyprenyl-3-methyl-6-methoxy-1,4-benzoquinol (DMQH2).
  Evidence for the pathway: by sequence model
